Pathway: terpenoid biosynthesis
Organism: Rhododendron dauricum (Azalea daurica)

Class: Secondary metabolite biosynthesis

Member: Orcinol synthase, gene ORS, UniProt A0A2Z5QKZ7, EC 2.3.1.-
  3 malonyl-CoA + acetyl-CoA + 3 H(+) => orcinol + 4 CO2 + 4 CoA [RHEA:63072] PMID:27729920
  3 malonyl-CoA + acetyl-CoA + 2 H(+) => orsellinate + 3 CO2 + 4 CoA [RHEA:62972] PMID:27729920
  3 malonyl-CoA + acetyl-CoA + 3 H(+) => tetraacetate lactone + 3 CO2 + 4 CoA [RHEA:63064] PMID:27729920
  2 malonyl-CoA + acetyl-CoA + 2 H(+) => triacetate lactone + 2 CO2 + 3 CoA [RHEA:63068] PMID:27729920
  3 malonyl-CoA + acetyl-CoA + 3 H(+) => 2-acetylphloroglucinol + 3 CO2 + 4 CoA [RHEA:63076] PMID:27729920
  Function: Involved in the biosynthesis of acetate-derived aromatic tetraketides natural products, precursors of daurichromenic acid, an anti-human immunodeficiency viruses (HIV) meroterpenoid consisting of sesquiterpene and orsellinic acid (OSA) moieties (PubMed:27729920). Accepts acetyl-CoA as starter substrate and produces orcinol as the major reaction product, along with four minor products including OSA, tetraacetate lactone, triacetate lactone and 2-acetylphloroglucinol (PubMed:27729920).
  Evidence for the pathway: experimental (PMID:27729920)
